Polypeptide chain elongation in Phocaeicola vulgatus (strain ATCC 8482 / DSM 1447 / JCM 5826 / CCUG 4940 / NBRC 14291 / NCTC 11154) (Bacteroides vulgatus)

Class: Protein biosynthesis

Member: Elongation factor P, gene efp (BVU_0529), UniProt A6KXS5
  Location: Cytoplasm
  Function: Involved in peptide bond synthesis. Stimulates efficient translation and peptide-bond synthesis on native or reconstituted 70S ribosomes in vitro. Probably functions indirectly by altering the affinity of the ribosome for aminoacyl-tRNA, thus increasing their reactivity as acceptors for peptidyl transferase.
  Evidence for the pathway: by sequence model
